A KEGG ortholog group

## Reactions catalysed
- 4,4'-Diapolycopenedial + 2 H2O + 2 Acceptor <=> 4,4'-Diapolycopene-4,4'-dioate + 2 Reduced acceptor (R11914)

## Pathways
- Carotenoid biosynthesis (map00906)
- Biosynthesis of secondary metabolites (map01110)

## Functional classification
- Enzymes > 1. Oxidoreductases > 1.2  Acting on the aldehyde or oxo group of donors > 1.2.99  With unknown physiological acceptors > 1.2.99.10  this ortholog

This ortholog is 4,4'-diapolycopenoate synthase.
KEGG ortholog K22445
Symbol: ald, crtNc
EC: 1.2.99.10

## Cross-references
- COG: COG1012

## References
- Tao L et al. Novel carotenoid oxidase involved in biosynthesis of 4,4'-diapolycopene dialdehyde. Appl Environ Microbiol 71:3294-301 (2005) doi:10.1128/AEM.71.6.3294-3301.2005
